transcriptional regulator PchR (pchR, PA4227)

Organism: Pseudomonas aeruginosa PAO1
Location: Cytoplasmic
General function: regulation of transcription, DNA-templated
Specific function: sequence-specific DNA binding transcription factor activity, DNA binding

Gene Ontology
Function: sequence-specific DNA binding transcription factor activity; DNA binding
Process: regulation of transcription, DNA-templated